EC 3.5.3.9: allantoate deiminase

Reaction catalysed:
- allantoate + H2O + 2 H(+) = (S)-2-ureidoglycine + NH4(+) + CO2
Comments:
- This enzyme is part of the ureide pathway, which permits certain organisms to recycle the nitrogen in purine compounds.
- This enzyme, which liberates ammonia from allantoate, is present in plants and bacteria.
- In plants it is localized in the endoplasmic reticulum.
- Requires manganese.
Class: Hydrolases (EC 3.-.-.-) > Acting on carbon-nitrogen bonds, other than peptide bonds (EC 3.5.-.-) > In linear amidines (EC 3.5.3.-)
Rhea reactions: allantoate + H2O + 2 H(+) = (S)-2-ureidoglycine + NH4(+) + CO2 (RHEA:27485)
Cofactors recorded on its proteins: Mn(2+) (4), Zn(2+) (2)
Pathways recorded on its proteins:
- Nitrogen metabolism; (S)-allantoin degradation (2)

Swiss-Prot proteins (6 in 5 organisms):
- Arabidopsis thaliana (Mouse-ear cress): AAH (O49434)
- Bacillus subtilis (strain 168): pucF (O32149)
- Escherichia coli (strain K12): allC (P77425)
- Glycine max (Soybean) (Glycine hispida): AAH1 (C0M0V4), AAH2 (I1L153)
- Oryza sativa subsp. japonica (Rice): AAH (Q655X8)
